Ntrk1: innate immunity interactions
Curated in InnateDB. Organism: Mus musculus.

Ntrk1 interacts with Traf6 (physical association). coimmunoprecipitation, neuron, PMID 17389358; affinity chromatography technology, PMID 17389358; anti bait coimmunoprecipitation, PMID 17389358
Ntrk1 interacts with Ulk1 (physical association). anti tag coimmunoprecipitation, epithelial cell, embryonic kidney cell line, PMID 17389358; coimmunoprecipitation, neuron, PMID 17389358; affinity chromatography technology, PMID 17389358; anti bait coimmunoprecipitation, PMID 17389358
Ntrk1 interacts with Ulk2 (physical association). coimmunoprecipitation, neuron, PMID 17389358; anti bait coimmunoprecipitation, PMID 17389358
Ntrk1 physically interacts with Cyld (physical interaction). coimmunoprecipitation, brain, PMID 18174161
Sqstm1 interacts with Ntrk1 (physical association). anti tag coimmunoprecipitation, epithelial cell, embryonic kidney cell line, PMID 17389358; coimmunoprecipitation, neuron, PMID 17389358; affinity chromatography technology, PMID 18598672; affinity chromatography technology, PMID 17389358; affinity chromatography technology, PMID 21574998; anti bait coimmunoprecipitation, PMID 17389358